Methyl Parathion
Channa punctata, Comparative Toxicogenomics Database, MeSH D008743

Methyl Parathion results in decreased activity of protein:
- ACHE (PMID 1586462)
